Type: protein
Organism: Homo sapiens

Targets:
[this protein] up-regulates PI3K (complex) by binding. PMID 17419683, PMID 16537363
[this protein] up-regulates PIK3CA by binding. PMID 17419683, PMID 16537363
[this protein] up-regulates PIK3CG by binding. PMID 12507995
[this protein] up-regulates PLCG1 by binding. PMID 23074268

Regulator: GNGT1
Identifier: P63211
Protein name: Guanine nucleotide-binding protein G(T) subunit gamma-T1